Reaction: 2 NADH + Diacylglyceryl-N,N,N-trimethylhomoserine (18:2(9Z,12Z)/18:2(9Z,12Z)) + O2 = Diacylglyceryl-N,N,N-trimethylhomoserine (18:2(9Z,12Z)/18:3(5Z,9Z,12Z)) + 2 NAD(+) + 2 H2O
Not balanced or not checked.

The same reaction in each source database:
- BiGG: 2 H2O H2O + 2 Nicotinamide adenine dinucleotide + Diacylglyceryl-N,N,N-trimethylhomoserine (18:2(9Z,12Z)/18:3(5Z,9Z,12Z)) = 2 Nicotinamide adenine dinucleotide - reduced + O2 O2 + Diacylglyceryl-N,N,N-trimethylhomoserine (18:2(9Z,12Z)/18:2(9Z,12Z))
- ModelSEED: 2 NADH + O2 + 2 H+ + diacylglyceryl-N,N,N-trimethylhomoserine (18:2(9Z,12Z)/18:2(9Z,12Z)) = 2 H2O + 2 NAD + diacylglyceryl-N,N,N-trimethylhomoserine (18:2(9Z,12Z)/18:3(5Z,9Z,12Z))

Names: Delta5 desaturase (18:2(9Z,12Z)/18:3(5Z,9Z,12Z)); delta5 desaturase (18:2(9Z,12Z)/18:3(5Z,9Z,12Z)); R_DGTSD5DS1829Z12Z1835Z9Z12Z

Source identifiers: BiGG DGTSD5DS1829Z12Z1835Z9Z12Z, ModelSEED rxn34935
MetaNetX MNXR97332
